BCAA-dehydrogenase-lipoyl (cpd22419) in ModelSEED biochemistry

formula C15H27N2O2R2S2, charge 1; SMILES *CC(=O)[C@H](CCCCNC(=O)CCCC[C@H]1CCSS1)[NH2+]*

Synonyms: a [BCAA dehydrogenase E2 protein] N6-lipoyl-L-lysine

MetaCyc BCAA-dehydrogenase-lipoyl

Formed in:
- NAD + BCAA-dehydrogenase-DH-lipoyl <=> NADH + H+ + BCAA-dehydrogenase-lipoyl (rxn24412, EC 1.8.1.4)
- NAD + Oxo-glutarate-dehydrogenase-DH-lipoyl <=> NADH + H+ + BCAA-dehydrogenase-lipoyl (rxn37654, EC 1.8.1.4)
- NAD + Pyruvate-dehydrogenase-dihydrolipoate <=> NADH + H+ + BCAA-dehydrogenase-lipoyl (rxn37655, EC 1.8.1.4)
Consumed in:
- H+ + 3-Methyl-2-oxobutanoate + BCAA-dehydrogenase-lipoyl <=> CO2 + BCAA-dehydrogenase-2MP-DH-lipoyl (rxn17206, EC 1.2.4.4)
- H+ + 4MOP + BCAA-dehydrogenase-lipoyl <=> CO2 + BCAA-dehydrogenase-3MB-DH-lipoyl (rxn19992, EC 1.2.4.4)
- H+ + 3MOP + BCAA-dehydrogenase-lipoyl <=> CO2 + BCAA-dehydrogenase-2MB-DH-lipoyl (rxn20203, EC 1.2.4.4)